Heart Failure and Loss of Metabolic Control
Heart Failure and Loss of Metabolic Control. Zhao V. Wang, et al. J Cardiovasc Pharmacol. ;63(4):302-313. PMC3980079, F1

Glucose is transported into the cardiomyocyte by glucose transporters (GLUT). Following phosphorylation by hexokinase (HK), glucose-6-phosphate (G6P) is fed into the glycogen synthetic pathway, glycolysis, or the pentose phosphate pathway (PPP). Phosphofructokinase 1 (PFK 1) is the first commitment enzyme of glycolysis. The glycolytic product pyruvate is transported into mitochondria or converted to lactate by lactate dehydrogenase (LDH). Pyruvate dehydrogenase (PDH) is a pivotal enzyme to catabolize pyruvate to acetyl CoA, which ultimately enters the citrate acid cycle. PDH enzymatic activity is inhibited by PDK4-dependent phosphorylation and stimulated by dephosphorylation via PDH phosphatase. Free fatty acids (FFAs) are transported into cardiomyocytes by diffusion or via a fatty acid translocase, such as CD36. Once inside the cell, FFAs are esterified to fatty acyl CoA by fatty acyl CoA synthase (FACS). The carnitine shuttle, composed of CPT-I, CPT-II, and CAT, is responsible for the transport of FFA from the cytosol to mitochondria for beta-oxidation, which generates acetyl CoA for the citric acid cycle. Glucose and FFA metabolic pathways are subject to complex reciprocal regulation. Citrate can be transported to the cytosol, where it undergoes lysis to acetyl CoA. Cytosolic acetyl CoA is converted to malonyl CoA by acetyl CoA carboxylase (ACC). Malonyl CoA is a potent inhibitor of CPT-1 and FFA metabolism.

Automatic matches of the figure's words to Homo sapiens gene names (unchecked): LPL, TG, CD36, ACY1, PKM, PC, CAT, CPT2
Automatic matches of the figure's words to Mus musculus gene names (unchecked): Lpl, Tg, Cd36, Hk, Acy1, Acc, Pkm, pc, Cat
